Mtarc1 (MGI:MGI:1913362)
GO-CAM causal activity model. Organism: Mus musculus.

Other statements:
- Mtarc1 (located in mitochondrial inner membrane) [high throughput direct assay: PMID 12865426]